Protein: RAB29 (RAB29, member RAS oncogene family)
Organism: Homo sapiens
Source: PhosphoSitePlus regulatory sites
Protein type: G protein; G protein, monomeric; G protein, monomeric, Rab
UniProt: O14966

Modified sites with a known effect (2):
- T71 phosphorylation: IAGQERFtSMTRLYY | domain Ras | function: activity, inhibited | note: Rab29 phosphorylation may decrease its ability to activate LRRK2 | PMID 29212815
- S72 phosphorylation: AGQERFTsMTRLYYR | domain Ras | function: activity, inhibited | note: Rab29 phosphorylation may decrease its ability to activate LRRK2 | PMID 29212815
